Organism: Bos taurus
Type: enzyme
General function: Involved in extracellular matrix binding

## Associated metabolites
Calcium

Protein: SPARC related modular calcium binding 1 (gene SMOC1, UniProt A0JNE0, BMDBP02798)